Pathway: dUMP biosynthesis
Organism: Leptospira interrogans serogroup Icterohaemorrhagiae serovar copenhageni (strain Fiocruz L1-130)

Class: Pyrimidine metabolism

Sub-pathway: dUMP from dCTP
Step 1 of 1: dCTP deaminase, dUMP-forming, gene dcd (LIC_10065), UniProt Q72W72, EC 3.5.4.30
  dCTP + 2 H2O = dUMP + NH4(+) + diphosphate [RHEA:19205]
  Evidence for the pathway: by sequence model

Sub-pathway: dUMP from dCTP (dUTP route)
Step 2 of 2: Deoxyuridine 5'-triphosphate nucleotidohydrolase, gene dut (LIC_12560), UniProt P61909, EC 3.6.1.23
  dUTP + H2O = dUMP + diphosphate + H(+) [RHEA:10248]
  Cofactors: Mg(2+)
  Evidence for the pathway: by sequence model
